Rhodopsin-beta (Rhodopsin-beta (Nonolfactory) GPCRs)
Signalling relations curated in SPIKE. Organism: Homo sapiens.

- Family with members: PRLHR, NTSR2, NPY5R, NMBR, HCRTR2, HCRTR1, GPR37L1, NMUR1, EDNRB, TACR2, NPFFR2, AVPR1A, GHRL, EDNRA, TACR3, TACR1, NPY1R, CCKBR, CCKAR, NPY2R, NPFFR1, OXTR, GNRHR2, GPR83, AVPR1B, AVPR2, GRPR, NPY4R, NTSR1, NMUR2, GHSR, GNRHR, GPR37, CERS3
- Member of: Rhodopsin (family)